MNXR122957: RXN-9734.c

Reaction: NADH + ethanedisulfonate + O2 = sulfoacetaldehyde + sulfite + NAD(+) + H2O
Mass and charge balanced.

The same reaction in each source database:
- MetaCyc RXN-9734: ethanedisulfonate + dioxygen + NADH => sulfoacetaldehyde + sulfite + NAD+ + H2O
- ModelSEED rxn25794 (RXN-9734.c): NADH + O2 + H+ + EDS = H2O + NAD + Sulfite + Sulfoacetaldehyde
